MNXR105720: Y+LAT2 Utilized transport

Reaction: Na(+) (MNXM27) [side 1] + L-cysteine (MNXM738068) [side 1] + L-methionine (MNXM738804) [side 2] = Na(+) (MNXM27) [side 2] + L-cysteine (MNXM738068) [side 2] + L-methionine (MNXM738804) [side 1]
Mass and charge balanced. Transport between compartments.
Compounds:
- Na(+) (MNXM27; chebi:29101), Na, charge 1, SMILES [Na+]
- L-cysteine (MNXM738068; chebi:35235), C3H7NO2S, charge 0, SMILES [NH3+][C@@H](CS)C(=O)[O-]
- L-methionine (MNXM738804; chebi:57844), C5H11NO2S, charge 0, SMILES CSCC[C@H]([NH3+])C(=O)[O-]

The same reaction in each source database:
- BiGG r1796 (Y+LAT2 Utilized transport): L-Cysteine [cytosol] + Sodium [cytosol] + L-Methionine [extracellular] = L-Methionine [cytosol] + L-Cysteine [extracellular] + Sodium [extracellular]
- VMH r1796: Sodium [extracellular] + L-cysteine [extracellular] + L-methionine [cytosol] => Sodium [cytosol] + L-cysteine [cytosol] + L-methionine [extracellular]
